(R)-mandelate dehydrogenase
EC 1.1.1.379
Class: Oxidoreductases > Acting on the CH-OH group of donors > With NAD+ or NADP+ as acceptor
Systematic name: (R)-mandelate:NAD+ 2-oxidoreductase
Also called: ManDH2; D-ManDH2; D-mandelate dehydrogenase (ambiguous)

Reaction:
* (R)-mandelate + NAD+ = phenylglyoxylate + NADH + H+

Reactions in KEGG:
* (R)-Mandelate + NAD+ <=> alpha-Oxo-benzeneacetic acid + NADH + H+ (R03790)

Substrates:
* (R)-mandelate; NAD+

Products:
* phenylglyoxylate; NADH; H+

Comment:
* The enzyme, found in bacteria and fungi, can also accept a number of substituted mandelate derivatives, such as 3-hydroxymandelate, 4-hydroxymandelate, 2-methoxymandelate, 4-hydroxy-3-methoxymandelate and 3-hydroxy-4-methoxymandelate. The enzyme has no activity with (S)-mandelate (cf. EC 1.1.99.31, (S)-mandelate dehydrogenase) [1,2]. The enzyme transfers the pro-R-hydrogen from NADH [2].

History:
* EC 1.1.1.379 created 2014

References:
* Baker DP and Fewson CA. Purification and characterization of D(-)-mandelate dehydrogenase from Rhodotorula graminis. Microbiology 135:2035-2044 (1989)
* Baker DP et al. Mechanistic and active-site studies on D(--)-mandelate dehydrogenase from Rhodotorula graminis. Biochem J 281 ( Pt 1):211-8 (1992) PMID:1731758
